# The Peroxisomal Pore-forming Pex11 (Pex11) Family (TC 1.A.101)

Transporter Classification Database family. Class 1: Channels/Pores; subclass 1.A: α-Type Channels. Superfamily: Peroxisomal Peroxin (Pex) Superfamily.

More than thirty Pex proteins are known to participate in the biogenesis of peroxisomes, oxidative organelles involved in lipid and ROS metabolism. Pex11 homologues are constituents of the Pexoxisomal Protein Importer (PPI) Family (TC# 3.A.20). They play roles, direct or indirect, in division and proliferation of peroxisomes (Schrader et al. 1998). Mindthoff et al. 2015 showed that yeast Pex11 is a pore-forming protein, possibly sharing significant sequence similarity with TRPM cation-selective channels. The Pex11 channel is moderately cation-selective (PK+/PCl-=1.85) and resistant to voltage-dependent closing. The estimated size of the channel's pore (r~0.6nm) supports the notion that Pex11 conducts solutes with molecular mass below 300-400 Da, and the channel's selectivity filter was localized. Overproduction of Pex11 resulted in acceleration of fatty acids beta-oxidation in intact cells but not in the corresponding lysates. Beta-oxidation in cells was affected by expression of the Pex11 protein carrying point mutations in the selectivity filter. These data suggested that the Pex11-dependent transmembrane traffic of metabolites may be a rate-limiting step in the beta-oxidation of fatty acids. This conclusion was corroborated by analysis of the rate of beta-oxidation in yeast strains expressing Pex11 with mutations mimicking constitutively phosphorylated (S165D, S167D) or unphosphorylated (S165A, S167A) protein. The results suggest that phosphorylation of Pex11 is a mechanism that can control the peroxisomal beta-oxidation rate. Pex11 is thus a non-selective channel responsible for transfer of metabolites across peroxisomal membrane.(Mindthoff et al. 2015). The PEX11B gene may be defective in peroxisome biogenesis disorder 14B (Tian et al. 2020; Taylor et al. 2017).